ATP-driven transport in Clostridioides difficile 630
Subsystem of Larocque2014 - Clostridium metabolic network reconstruction (BioModels MODEL1407050000), a genome-scale metabolic model of Clostridioides difficile 630. It holds 39 reactions.

- H2O [cytosol] + ATP [cytosol] + phosphonate [extracellular] -> phosphate [cytosol] + ADP [cytosol] + phosphonate [cytosol]. phosphonate ABC transporter ATP-binding protein, no gene assigned.
- H2O [cytosol] + ATP [cytosol] + L-glutamate [extracellular] -> L-glutamate [cytosol] + phosphate [cytosol] + ADP [cytosol]. amino-acid ABC transport (L-glutamate), no gene assigned.
- H2O [cytosol] + ATP [cytosol] + L-asparagine [extracellular] -> phosphate [cytosol] + ADP [cytosol] + L-asparagine [cytosol]. L-asparagine transporter, no gene assigned.
- H2O [cytosol] + ATP [cytosol] + L-aspartate [extracellular] -> phosphate [cytosol] + ADP [cytosol] + L-aspartate [cytosol]. L-aspartate transporter, no gene assigned.
- H2O [cytosol] + ATP [cytosol] + putrescine [extracellular] -> phosphate [cytosol] + ADP [cytosol] + putrescine [cytosol]. putrescine ABC transport, no gene assigned.
- H2O [cytosol] + ATP [cytosol] + D-methionine [extracellular] -> phosphate [cytosol] + ADP [cytosol] + D-methionine [cytosol]. D-methionine ABC transporter, no gene assigned.
- H2O [cytosol] + ATP [cytosol] + Na+ [extracellular] -> phosphate [cytosol] + ADP [cytosol] + Na+ [cytosol]. sodium extrusion ABC transporter, no gene assigned.
- H2O [cytosol] + ATP [cytosol] + L-glutamine [extracellular] -> phosphate [cytosol] + ADP [cytosol] + L-glutamine [cytosol]. amino-acid ABC transport (L-glutamine), no gene assigned.
- H2O [cytosol] + ATP [cytosol] + phosphate [extracellular] -> 2 phosphate [cytosol] + ADP [cytosol]. phosphate active transporter (EC 3.6.3.27), no gene assigned.
- H2O [cytosol] + ATP [cytosol] + L-arginine [extracellular] -> phosphate [cytosol] + ADP [cytosol] + L-arginine [cytosol]. L-arginine transporter, no gene assigned.
- H2O [cytosol] + ATP [cytosol] + L-histidine [extracellular] -> phosphate [cytosol] + ADP [cytosol] + L-histidine [cytosol]. amino-acid ABC transport (L-histidine), no gene assigned.
- H2O [cytosol] + ATP [cytosol] + L-tyrosine [extracellular] -> phosphate [cytosol] + ADP [cytosol] + L-tyrosine [cytosol]. amino-acid ABC transport (L-tyrosine), no gene assigned.
- H2O [cytosol] + ATP [cytosol] + Zn2+ [cytosol] -> phosphate [cytosol] + ADP [cytosol] + Zn2+ [extracellular]. zinc exporter ABC transport (EC 3.6.3.5), no gene assigned.
- H2O [cytosol] + ATP [cytosol] + sn-glycerol-3-phosphate [extracellular] -> phosphate [cytosol] + ADP [cytosol] + sn-glycerol-3-phosphate [cytosol]. glycerol-3-phosphate-transporting ATPase (EC 3.6.3.20), no gene assigned.
- H2O [cytosol] + ATP [cytosol] + Fe2+ [extracellular] -> phosphate [cytosol] + ADP [cytosol] + Fe2+ [cytosol]. Iron atp driven transport (EC 3.6.3.34), no gene assigned.
- H2O [cytosol] + ATP [cytosol] + L-cysteine [extracellular] -> phosphate [cytosol] + ADP [cytosol] + L-cysteine [cytosol]. amino-acid ABC transport (L-cysteine), no gene assigned.
- H2O [cytosol] + ATP [cytosol] + choline [extracellular] -> phosphate [cytosol] + ADP [cytosol] + choline [cytosol]. choline ABC transporter, no gene assigned.
- H2O [cytosol] + ATP [cytosol] + cob(I)alamin [extracellular] -> phosphate [cytosol] + ADP [cytosol] + cob(I)alamin [cytosol]. Vitamin B12 transport (EC 3.6.3.33), no gene assigned.
- H2O [cytosol] + ATP [cytosol] + L-methionine [extracellular] -> phosphate [cytosol] + ADP [cytosol] + L-methionine [cytosol]. amino-acid ABC transport (L-methionine), no gene assigned.
- H2O [cytosol] + ATP [cytosol] + L-tryptophan [extracellular] -> phosphate [cytosol] + ADP [cytosol] + L-tryptophan [cytosol]. amino-acid ABC transport (L-tryptophan), no gene assigned.
- H2O [cytosol] + ATP [cytosol] + spermidine [extracellular] -> phosphate [cytosol] + ADP [cytosol] + spermidine [cytosol]. spermine ABC transport, no gene assigned.
- H2O [cytosol] + ATP [cytosol] + L-lysine [extracellular] -> phosphate [cytosol] + ADP [cytosol] + L-lysine [cytosol]. amino-acid ABC transport (L-lysine), no gene assigned.
- H2O [cytosol] + ATP [cytosol] + L-leucine [extracellular] -> phosphate [cytosol] + ADP [cytosol] + L-leucine [cytosol]. amino-acid ABC transport (L-leucine), no gene assigned.
- H2O [cytosol] + ATP [cytosol] + L-alanine [extracellular] -> phosphate [cytosol] + ADP [cytosol] + L-alanine [cytosol]. L-alanine transporter, no gene assigned.
- H2O [cytosol] + ATP [cytosol] + L-phenylalanine [extracellular] -> phosphate [cytosol] + ADP [cytosol] + L-phenylalanine [cytosol]. amino-acid ABC transport (L-phenylalanine), no gene assigned.
- H2O [cytosol] + ATP [cytosol] + Co2+ [extracellular] -> phosphate [cytosol] + ADP [cytosol] + Co2+ [cytosol]. The ATP-binding Cassette (ABC) Superfamily (EC 3.6.3.-), no gene assigned.
- H2O [cytosol] + ATP [cytosol] + nitrate [extracellular] -> phosphate [cytosol] + ADP [cytosol] + nitrate [cytosol]. Nitrate ATP transporter, no gene assigned.
- H2O [cytosol] + ATP [cytosol] + glycine betaine [extracellular] -> phosphate [cytosol] + ADP [cytosol] + glycine betaine [cytosol]. glycine betaine ABC transporter, no gene assigned.
- H2O [cytosol] + ATP [cytosol] + Ca2+ [extracellular] -> phosphate [cytosol] + ADP [cytosol] + Ca2+ [cytosol]. Calcium ATP dependent transport (EC 3.6.3.8), no gene assigned.
- H2O [cytosol] + ATP [cytosol] + L-valine [extracellular] -> phosphate [cytosol] + ADP [cytosol] + L-valine [cytosol]. amino-acid ABC transport (L-valine), no gene assigned.
- H2O [cytosol] + ATP [cytosol] + L-proline [extracellular] -> phosphate [cytosol] + ADP [cytosol] + L-proline [cytosol]. amino-acid ABC transport (L-proline), no gene assigned.
- H2O [cytosol] + ATP [cytosol] + Mg2+ [extracellular] -> phosphate [cytosol] + ADP [cytosol] + Mg2+ [cytosol]. P-type magnesium transporter (EC 3.6.3.2), no gene assigned.
- H2O [cytosol] + ATP [cytosol] + L-threonine [extracellular] -> phosphate [cytosol] + ADP [cytosol] + L-threonine [cytosol]. amino-acid ABC transport (L-threonine), no gene assigned.
- H2O [cytosol] + ATP [cytosol] + K+ [extracellular] -> phosphate [cytosol] + ADP [cytosol] + K+ [cytosol]. potassium transport (EC 3.6.3.12), no gene assigned.
- H2O [cytosol] + ATP [cytosol] + glycine [extracellular] -> phosphate [cytosol] + ADP [cytosol] + glycine [cytosol]. amino-acid ABC transport (glycine), no gene assigned.
- H2O [cytosol] + ATP [cytosol] + Mg2+ [extracellular] -> phosphate [cytosol] + ADP [cytosol] + Mg2+ [cytosol]. magnesium ABC transporter, no gene assigned.
- H2O [cytosol] + ATP [cytosol] + L-serine [extracellular] -> phosphate [cytosol] + ADP [cytosol] + L-serine [cytosol]. amino-acid ABC transport (L-serine), no gene assigned.
- H2O [cytosol] + ATP [cytosol] + L-isoleucine [extracellular] -> phosphate [cytosol] + ADP [cytosol] + L-isoleucine [cytosol]. amino-acid ABC transport (L-isoleucine), no gene assigned.
- H2O [cytosol] + ATP [cytosol] + D-ribose [extracellular] -> phosphate [cytosol] + ADP [cytosol] + D-ribose [cytosol]. ribose ABC transporter, no gene assigned.